Exploring potential mechanisms of Suhexiang Pill against COVID-19 based on network pharmacology and molecular docking
Exploring potential mechanisms of Suhexiang Pill against COVID-19 based on network pharmacology and molecular docking. Jialin Li, et al. Medicine (Baltimore). 2021 Dec 23;100(51):e27112. PMC8702253, F8

Illustration of the crucial signal pathway involving putative targets and known therapeutic targets of SHXP: JAK-STAT signaling pathway and PI3K-Akt signaling pathway pathways.

Possible Homo sapiens genes, matched automatically to the figure's text: IL4, IL6, PTPN11, SOST, RAF1, IL10, GRB2, HRAS, IL10RA, VEGFC, EGF, EREG, VEGFA, PGF, VEGFB, TGFA, STAT3, EGFR, KDR, SOS1, KRAS, IRS1
Possible Mus musculus genes, matched automatically to the figure's text: Il4, Il6, Ptpn11, Sost, Raf1, Il10, Grb2, Hras, Il10ra, Vegfc, Egf, Ereg, Vegfa, Pgf, Vegfb, Tgfa, Stat3, Egfr, Kdr, Sos1, Kras, Irs1
